METTL3 (Homo sapiens): relations recorded in HumanCyc
Pathway Commons derived these pairs by rule from the database's reactions. Any PMIDs belong to those reactions, and may not test the pair.

METTL3 catalyses a step that follows the step catalysed by FTO; MAT1A [PMID 9175157]; MAT2A [PMID 9175157]; MAT2B [PMID 9175157].
METTL3 catalyses a step that precedes the step catalysed by AHCY [PMID 18769049]; AHCYL1; AHCYL2; FTO.
METTL3 controls consumption of S-adenosyl-L-methionine zwitterion.
METTL3 controls production of S-adenosyl-L-homocysteine zwitterion.
METTL3 is in a complex with METTL14 [PMID 14681455, 24316715, 29507755].